MNXR103658: RE2373

Reaction: Alpha-tocopheryl quinone = 8alpha-hydroxytocopherone
Mass and charge balanced.
Compounds:
- Alpha-tocopheryl quinone (MNXM119057; biggM:CE5022), C29H50O3, charge 0, SMILES CC1=C(C)C(=O)C(CCC(C)(O)CCCC(C)CCCC(C)CCCC(C)C)=C(C)C1=O
- 8alpha-hydroxytocopherone (MNXM166711; biggM:CE5835), C29H50O3, charge 0, SMILES CC1=C(C)C2(O)O[C@](C)(CCC[C@@H](C)CCC[C@@H](C)CCCC(C)C)CCC2=C(C)C1=O

The same reaction in each source database:
- BiGG RE2373C (RE2373): Alpha-tocopheryl quinone = 8alpha-hydroxytocopherone
- VMH RE2373C: 8alpha-hydroxytocopherone => alpha-tocopheryl quinone
